Zfp976 (MGI:MGI:3036263)
Organism: Mus musculus
Type: Gene Ontology causal activity model

Annotated activities:
- Zfp976 acts causally upstream of or within cellular response to heat [direct assay: PMID 18755693]